RSBN1L: innate immunity interactions
Curated in InnateDB. Organism: Homo sapiens.

- ZRANB2 interacts with RSBN1L (physical association). anti tag coimmunoprecipitation, epithelial cell, embryonic kidney cell line, PMID 26186194